TUBG1 (Homo sapiens): relations recorded in PhosphoSitePlus

TUBG1 has its phosphorylation controlled by ABL1 [PMID 35231444]; BRSK1 [PMID 19648910, 22067460, 24942739]; CDK2 [PMID 18847512, 23186163, 25159151, 25814448].